Organism: Ralstonia
Source: RegPrecise 3
Regulator type: Transcription factor
Regulation mode: repressor
Genomes: Cupriavidus taiwanensis (4 genes); Ralstonia eutropha JMP134 (5 genes); Ralstonia metallidurans CH34 (5 genes); Ralstonia eutropha H16 (5 genes)
Most common sites: AATTGGTCGGACCAATT, AATTGGTCCGACCAATT, AATTGGTTGGACCAATT, AATTGGTCCAACCAATT, AATTGGTTGGACCAGTT, AACTGGTCCAACCAATT

Regulated gene orthologs, most conserved first:
- lldR (Lactate-responsive regulator LldR, GntR family): 4 of 4 genomes (RALTA_B0086, Reut_B5449, Rmet_5900, H16_B0094)
- lldE (L-lactate dehydrogenase, Fe-S oxidoreductase subunit): 4 of 4 genomes (RALTA_B0085, Reut_B5448, Rmet_5899, H16_B0093)
- lldG (L-lactate dehydrogenase, subunit LldG): 4 of 4 genomes (RALTA_B0084, Reut_B5447, Rmet_5898, H16_B0092)
- lldF (L-lactate dehydrogenase, iron-sulfur cluster-binding subunit): 4 of 4 genomes (RALTA_B0083, Reut_B5446, Rmet_5897, H16_B0091)
- lldP (L-lactate permease): 3 of 4 genomes (Reut_B5445, Rmet_5896, H16_B0090)

Regulog: LldR - Ralstonia
Biological process: Lactate utilization
Effector: L-lactate
Regulator family: GntR/Others
